Text mining of the figure suggests these Homo sapiens genes: ATF5, ATF4, GDF15, STAT6

Caption: Lessons from mitochondrial proteostasis in adipose tissue. Growth differentiation factor 15 (GDF15) is induced by cellular stress, including aging, inflammation, cancer, as well as mitochondrial dysfunction. Adipocyte mitoribosomal stress perturbs mitochondrial proteostasis, which upregulates the metabokine GDF15. GDF15 regulates macrophage polarization toward the M2-like state. M2-like macrophages are also induced by the Th2 cytokines, interleukin 4 (IL-4) and IL-13, which signal through the Janus kinase (JAK)-signal transducer and activator of transcription 6 (STAT6) pathway and lead to improvement of glucose homeostasis and insulin sensitivity. GDF15-deficient macrophages are prone to a M1-like phenotype, which is associated with adipose inflammation and systemic insulin resistance. Therefore, GDF15 has a beneficial effect on regulating macrophage polarization in adipose tissue, which is further associated with improvement of systemic metabolism. ATF, activating transcription factor; UPRmt, mitochondrial unfolded protein response.
Paper: Cellular and Intercellular Homeostasis in Adipose Tissue with Mitochondria-Specific Stress. Min Jeong Choi, et al. Endocrinol Metab (Seoul). 2021 Feb;36(1):1-11. PMC7937835, F3
Pathway figure: Lessons from mitochondrial proteostasis in adipose tissue
